Organism: Escherichia coli K-12
Category: Metabolite Pathway / Signaling

Description:
The oxygen effector pathway, regulated by the Fnr (fumarate and nitrate reduction) regulog, plays a key role in enabling facultative anaerobic bacteria to adapt to changes in oxygen availability. Fnr is a global transcriptional regulator that senses oxygen levels through an iron-sulfur cluster. Under anaerobic (low oxygen) conditions, Fnr is activated and modulates gene expression to favor anaerobic respiration or fermentation, while repressing aerobic metabolic pathways. In this context, Fnr also regulates genes involved in central carbon metabolism, including the glyoxylate shunt, which provides an alternative to the TCA cycle under specific growth conditions such as limited oxygen or carbon. It facilitates the adaptation to anaerobic growth conditions by regulating the expression of gene products that are involved in anaerobic energy metabolism. When the terminal electron acceptor, O2, is no longer available, it represses the synthesis of enzymes involved in aerobic respiration and increases the synthesis of enzymes required for anaerobic respiration. FNR senses the oxygen concentration directly via the disassembly and reassembly of the [4Fe-4S] clusters. Anaerobic, de novo acquisition of the iron-sulfur cluster converts monomeric, inactive apo-FNR into a dimeric form containing two [4Fe-4S] clusters. This, in turn, enhances the affinity of FNR for specific DNA targets and mediates transcription regulation by establishing direct FNR-RNA polymerase contacts. Key genes in the Fnr regulog include: aceA – Encodes isocitrate lyase, an enzyme that bypasses the decarboxylation steps of the TCA cycle, allowing the cell to conserve carbon by converting isocitrate into succinate and glyoxylate. aceB – Encodes malate synthase, which condenses glyoxylate and acetyl-CoA to form malate, completing the glyoxylate shunt.

Proteins:
cAMP-activated global transcriptional regulator CRP (crp, P0ACJ8); Malate synthase A (aceB, P08997); Isocitrate lyase (aceA, P0A9G6); Inactive; Transcriptional regulator

Genes in the diagram:
fnr

Compounds and other labels in the diagram:
[4Fe-4S] cluster; Acetyl-CoA; Activator binding site; Coenzyme A; D-Glucose; D-threo-Isocitric acid; Gluconeogenesis; Glyoxylic acid; L-Malic acid; Magnesium; Malate ; Malic acid; Nitrate; operator; Oxygen; Promoter; Protein; Succinate; terminator; transcriptional regulator; Water

References:
PMID 6280141, PMID 6280140, PMID 9278503, PMID 3290857, PMID 3049537, PMID 3050899

Pathway: Oxygen - Fnr (SMP0564188)